# PIPSL
Organism: Homo sapiens
Identifier: A2A3N6
Protein name: Putative PIP5K1A and PSMD4-like protein

Regulation collected from pathway and interaction resources:
Small molecules without a cited paper, each acts on PIPSL: 11556711, 387447 [CancerDrugsDB]

Intercellular roles and location: intracellular